MNXR186262: reaction in the MetaNetX namespace

Reaction: Oxidized-ferredoxins (MNXM588581) = Reduced-ferredoxins (MNXM681091)
Not balanced or not checked.
Compounds:
- Oxidized-ferredoxins (MNXM588581; seedM:cpd27757), Fe2S2*8, charge 6, SMILES [*][*][Fe+3]1([*][*])S[Fe+3]([*][*])([*][*])S1
- Reduced-ferredoxins (MNXM681091; seedM:cpd28082), Fe2S2*8, charge 5, SMILES [*][*][Fe+2]1([*][*])S[Fe+3]([*][*])([*][*])S1

The same reaction in each source database:
- ModelSEED rxn45368: 2 Oxidized-ferredoxins = 2 Reduced-ferredoxins
